Reaction: Dolichyl beta-D-glucosyl phosphate + PP-Dol(-a1)GlcNAc(4-b1)GlcNAc(4-b1)Man[(6-a1)Man[(6-a1)Man(2-a1)Man](3-a1)Man(2-a1)Man](3-a1)Man(2-a1)Man(2-a1)Man(3-a1)Glc = PP-Dol(-a1)GlcNAc(4-b1)GlcNAc(4-b1)Man[(6-a1)Man[(6-a1)Man(2-a1)Man](3-a1)Man(2-a1)Man](3-a1)Man(2-a1)Man(2-a1)Man(3-a1)Glc(3-a1)Glc + Dolichol phosphate
Not balanced or not checked.
Compounds:
- Dolichyl beta-D-glucosyl phosphate (MNXM1375; biggM:dolglcp)
- PP-Dol(-a1)GlcNAc(4-b1)GlcNAc(4-b1)Man[(6-a1)Man[(6-a1)Man(2-a1)Man](3-a1)Man(2-a1)Man](3-a1)Man(2-a1)Man(2-a1)Man(3-a1)Glc (MNXM148450; biggM:doldpglcnacglcnacman_man_manman_manman_manmanmanglc)
- PP-Dol(-a1)GlcNAc(4-b1)GlcNAc(4-b1)Man[(6-a1)Man[(6-a1)Man(2-a1)Man](3-a1)Man(2-a1)Man](3-a1)Man(2-a1)Man(2-a1)Man(3-a1)Glc(3-a1)Glc (MNXM148451; biggM:doldpglcnacglcnacman_man_manman_manman_manmanmanglcglc)
- Dolichol phosphate (MNXM51499; hmdb:HMDB0006353), C15H29O4P, charge 0, SMILES CC(C)=CCC/C(C)=C/CCC(C)CCOP(=O)(O)O

The same reaction in each source database:
- BiGG: H+ + Dolichol phosphate C15H27O4P + PP-Dol(-a1)GlcNAc(4-b1)GlcNAc(4-b1)Man[(6-a1)Man[(6-a1)Man(2-a1)Man](3-a1)Man(2-a1)Man](3-a1)Man(2-a1)Man(2-a1)Man(3-a1)Glc(3-a1)Glc = PP-Dol(-a1)GlcNAc(4-b1)GlcNAc(4-b1)Man[(6-a1)Man[(6-a1)Man(2-a1)Man](3-a1)Man(2-a1)Man](3-a1)Man(2-a1)Man(2-a1)Man(3-a1)Glc + Dolichyl beta-D-glucosyl phosphate

Names: Alpha-1,3-glucosyltransferase (doldpglcnacglcnacman(man(manman)manman)manmanmanglcglc)

Source identifiers: BiGG DOLPGT2
MetaNetX MNXR97716
